Vkorc1, vitamin K epoxide reductase complex, subunit 1 (Rattus norvegicus)
============================================================

Lipid-related gene in the LIPID MAPS Proteome Database (LMP013304). Gene ID 309004. UniProt Q6TEK4.

Alternate names: vitamin K epoxide reductase complex subunit 1; Warfarin resistance; phylloquinone epoxide reductase; vitamin K1 2,3-epoxide reductase subunit 1; vitamin K1 epoxide reductase (warfarin-sensitive);
Map Location: 1q36
EC Number: 1.1.4.1
Summary: Vitamin K is essential for blood clotting but must be enzymatically activated. This enzymatically activated form of vitamin K is a reduced form required for the carboxylation of glutamic acid residues in some blood-clotting proteins. The product of this gene encodes the enzyme that is responsible for reducing vitamin K 2,3-epoxide to the enzymatically activated form. Fatal bleeding can be caused by vitamin K deficiency and by the vitamin K antagonist warfarin, and it is the product of this gene that is sensitive to warfarin. In humans, mutations in this gene can be associated with deficiencies in vitamin-K-dependent clotting factors and, in humans and rats, with warfarin resistance. [provided by RefSeq, Jul 2008]
Catalytic Activity: 2-methyl-3-phytyl-1,4-naphthoquinone + oxidized dithiothreitol = 2,3-epoxy-2,3-dihydro-2-methyl-3-phytyl- 1,4-naphthoquinone + 1,4-dithiothreitol. {ECO:0000269 PubMed:15640149, ECO:0000269 PubMed:23772386, ECO:0000269 PubMed:23928358}.
Enzyme Regulation: Inhibited by warfarin (coumadin). {ECO:0000269 PubMed:15879509, ECO:0000269 PubMed:23772386, ECO:0000269 PubMed:23928358}.
Function: Involved in vitamin K metabolism. Catalytic subunit of the vitamin K epoxide reductase (VKOR) complex which reduces inactive vitamin K 2,3-epoxide to active vitamin K. Vitamin K is required for the gamma-carboxylation of various proteins, including clotting factors, and is required for normal blood coagulation, but also for normal bone development. {ECO:0000269 PubMed:15640149, ECO:0000269 PubMed:15879509, ECO:0000269 PubMed:23772386, ECO:0000269 PubMed:23928358}.
Similarity: Belongs to the VKOR family
Subcellular Location: Endoplasmic reticulum membrane ; Multi- pass membrane protein {ECO:0000269 PubMed:23772386, ECO:0000269 PubMed:23928358}.
Tissue Specificity: Highly expressed in liver. Detected at lower levels in lung, kidney and testis
KEGG pathways: Ubiquinone and other terpenoid-quinone biosynthesis
Reactome pathways: Gamma-carboxylation, transport, and amino-terminal cleavage of proteins; Metabolism of proteins; Post-translational protein modification; PTM: gamma carboxylation, hypusine formation and arylsulfatase activation
GO function: quinone binding (IEA); vitamin-K-epoxide reductase (warfarin-insensitive) activity (IDA); vitamin-K-epoxide reductase (warfarin-sensitive) activity (IEA)
GO process: blood coagulation (ISS); bone development (ISS); peptidyl-glutamic acid carboxylation (ISS); regulation of blood coagulation (IMP); response to antibiotic (IDA); response to organic cyclic compound (IDA); response to organonitrogen compound (IDA); vitamin K metabolic process (ISS)
GO component: endoplasmic reticulum (IEA); integral component of membrane (IEA); intracellular membrane-bounded organelle (IDA)
Domains: Vitamin K epoxide reductase